Reaction: O-[S-(3R-hydroxy-13Z-dotriacontenoylpantetheine)-4'-phosphoryl]-L-serine residue (MNXM11075) + NADP(+) (MNXM5) = O-[S-3-oxo-(13Z-dotriacontenoylpantetheine)-4'-phosphoryl]-L-serine residue (MNXM11076) + H(+) (MNXM1) + NADPH (MNXM738702)
Mass and charge balanced.

The same reaction in each source database:
- MetaCyc: a cis-delta13-3-hydroxyC32:1-[acp] + NADP+ <= a cis-delta13-3-oxo-C32:1-[acp] + NADPH + H+
- ModelSEED: NADPH + H+ + a cis-delta13-3-oxo-C32:1-[acp] = NADP + a cis-delta13-3-hydroxyC32:1-[acp]

Names: cis-delta13-3-oxo-C32:1-[acyl-carrier protein] reductase; RXN1G-260.c; RXN1G-260.d; RXN1G-260.m; RXN1G-260.n; 3-oxoacyl-[acyl-carrier-protein] reductase
EC numbers: 1.1.1.100 (3-oxoacyl-[acyl-carrier-protein] reductase); 1.1.1.M9
Source identifiers: MetaCyc RXN1G-260, ModelSEED rxn26600, ModelSEED rxn38594, ModelSEED rxn38595, ModelSEED rxn38596
MetaNetX MNXR123516
